Paclitaxel (JAN/USP/INN)
KEGG drug D00491
Also called: Abraxane (TN); Taxol (TN)

Properties
- Formula: C47H51NO14
- Exact mass: 853.3310
- Mol weight: 853.90
- Source: Taxus brevifolia

Efficacy
- Antineoplastic, Tubulin depolymerization inhibitor

Diseases
- Breast cancer
- Non-small cell lung cancer
- Adenocarcinoma of the pancreas
- Carcinoma of the ovary
- AIDS-related Kaposi's sarcoma

Pathways of the targets
- Gap junction (hsa04540)

Metabolism
- Enzyme: CYP2C8, CYP3A4

Class
- Metabolizing enzyme substrate
- DG02918  CYP2C8 substrate
- DG01633  CYP3A/CYP3A4 substrate
- DG02913  CYP3A4 substrate

Classification
- Anatomical Therapeutic Chemical (ATC) classification > L ANTINEOPLASTIC AND IMMUNOMODULATING AGENTS > L01 ANTINEOPLASTIC AGENTS > L01C PLANT ALKALOIDS AND OTHER NATURAL PRODUCTS > L01CD Taxanes > L01CD01 Paclitaxel
- USP drug classification > Antineoplastics > Antineoplastics, Other > Antineoplastics, Miscellaneous > Paclitaxel
- Therapeutic category of drugs in Japan > 4  Agents affecting cellular function > 42  Antineoplastics > 424  Plant extract preparations > 4240  Plant extract preparations
- Drug groups > Metabolizing enzyme substrate > DG02918  CYP2C8 substrate > DG01430  Paclitaxel
- Drug groups > Metabolizing enzyme substrate > DG01633  CYP3A/CYP3A4 substrate > DG02913  CYP3A4 substrate > DG01430  Paclitaxel
- Target-based classification of drugs > Not elsewhere classified > Cellular process > Cytoskeleton > TUBB
- New drug approvals in Europe [br08329.html] > European public assessment reports (EPAR) authorised medicine
- Drug metabolizing enzymes and transporters [br08309.html] > Drug metabolizing enzymes

Comment
- Taxane derivative
- Same as: C07394
- Therapeutic category: 4240
- ATC code: L01CD01
- Chemical structure group: DG01430
- Product (DG01430): D00491<JP/US>

Cross-references
- CAS: 33069-62-4
- PubChem: 7847557
- PDB-CCD: TA1[PDBj]
- LigandBox: D00491
- NIKKAJI: J17.834I
